Published model iCR744: Threonine and Lysine Metabolism
Organism: an organism that the file does not name
15 reactions and 16 genes.
The model file names no subsystems; reactions are grouped by the subsystem or pathway that their identifiers have in BiGG, VMH, KEGG or MetaCyc, so a group may be only a fragment of its pathway.

1. aspartate kinase (ASPK), EC 2.7.2.4
   asp-L + atp ⇌ 4pasp + adp  (cytoplasm)
   Genes: Rfer_1353

2. aspartate-semialdehyde dehydrogenase (ASAD), EC 1.2.1.11
   aspsa + nadp + pi ⇌ 4pasp + h + nadph  (cytoplasm)
   Genes: Rfer_1792

3. homoserine dehydrogenase (NADPH) (HSDy), EC 1.1.1.3
   hom-L + nadp ⇌ aspsa + h + nadph  (cytoplasm)
   Genes: Rfer_1912

4. dihydrodipicolinate synthase (DHDPS)
   aspsa + pyr → 23dhdp + 2 h2o + h  (cytoplasm)
   Genes: Rfer_2097

5. dihydrodipicolinate reductase (NADPH) (DHDPRy), EC 1.3.1.26
   23dhdp + h + nadph → nadp + thdp  (cytoplasm)
   Genes: Rfer_0755

6. tetrahydropicolinate succinylase (THDPS), EC 2.3.1.117
   h2o + succoa + thdp → coa + sl2a6o  (cytoplasm)
   Genes: Rfer_2046

7. succinyldiaminopimelate transaminase (SDPTA), EC 2.6.1.17
   akg + sl26da ⇌ glu-L + sl2a6o  (cytoplasm)
   Genes: Rfer_2121

8. saccharopine dehydrogenase (NAD, L-lysine forming) (SACCD2), EC 1.5.1.7
   Lsacchrp + h2o + nad ⇌ akg + h + lys-L + nadh  (cytoplasm)
   Genes: Rfer_4206

9. lysine 2,3-aminomutase (LYSAM), EC 5.4.3.2
   lys-L ⇌ 36dahx  (cytoplasm)
   Genes: Rfer_3891

10. homoserine kinase (HSK), EC 2.7.1.39
   atp + hom-L → adp + h + phom  (cytoplasm)
   Genes: Rfer_1323

11. threonine synthase (THRS), EC 4.2.3.1
   h2o + phom → pi + thr-L  (cytoplasm)
   Genes: Rfer_1913

12. threonine aldolase (THRA), EC 4.1.2.48, 4.1.2.5
   thr-L ⇌ acald + gly  (cytoplasm)
   Genes: Rfer_2658

13. succinyl-diaminopimelate desuccinylase (SDPDS), EC 3.5.1.18
   h2o + sl26da → 26dap-LL + succ  (cytoplasm)
   Genes: Rfer_2044

14. diaminopimelate epimerase (DAPE), EC 5.1.1.7
   26dap-LL ⇌ 26dap-M  (cytoplasm)
   Genes: Rfer_3444

15. diaminopimelate decarboxylase (DAPDC), EC 4.1.1.20
   26dap-M + h → co2 + lys-L  (cytoplasm)
   Genes: Rfer_2916 or Rfer_0700

Genes: Rfer_1353, Rfer_1912, Rfer_4206, Rfer_2121, Rfer_1913, Rfer_3891, Rfer_1792, Rfer_2916, Rfer_0700, Rfer_3444, Rfer_0755, Rfer_2097, Rfer_1323, Rfer_2044, Rfer_2046, Rfer_2658